Caption: The mechanisms involved in ER signal pathway and PROTACs targeting ER. (A) Classically, ligands, like estrogen (E), bind to the ER to form ligand-bound ER. ligand-bound ER dimerizes and binds to estrogen response elements (ERE), and then activates gene transcription after recruiting coactivator (CoA). Besides, ER can be phosphorylated by related kinases and regulates gene transcription in a ligand independent pathway. (B) PROTAC targeting ER can induce proteasome-mediated degradation of ER protein, and effectively suppress the mRNA levels of estrogen-regulated genes, which resulted in cell proliferation inhibition, induction of necrotic cell death, and significant antitumor activity in xenograft model.
Paper: Targeting Oncoproteins for Degradation by Small Molecule-Based Proteolysis-Targeting Chimeras (PROTACs) in Sex Hormone-Dependent Cancers. Li Liu, et al. Front Endocrinol (Lausanne). 2022;13:839857. PMC8971670, F6
Pathway figure: Targeting Oncoproteins for Degradation by Small Molecule-Based Proteolysis-Targeting Chimeras (PROTACs) in Sex Hormone-Dependent Cancers
